MNXR184179: reaction in the MetaNetX namespace

Reaction: hydrogen sulfide (MNXM1366460) = coenzyme M (MNXM399) + methanethiol (MNXM652)
Not balanced or not checked.
Compounds:
- hydrogen sulfide (MNXM1366460; chebi:29919), HS, charge -1, SMILES [H][S-]
- coenzyme M (MNXM399; chebi:58319), C2H5O3S2, charge -1, SMILES O=S(=O)([O-])CCS
- methanethiol (MNXM652; chebi:16007), CH4S, charge 0, SMILES [H]SC([H])([H])[H]

The same reaction in each source database:
- ModelSEED rxn41672: MTTL + CoM = H+ + H2S
